# References for The Human Papillomavirus type 16 E5 Viroporin (HPV-E5) Family (TC 1.A.97)

Mahato, D.R. and W.B. Fischer. (2016). Weak Selectivity Predicted for Modeled Bundles of Viral Channel-Forming Protein E5 of Human Papillomavirus-16. J Phys Chem B 120: 13076-13085.
Mahato, D.R. and W.B. Fischer. (2018). Specification of binding modes between a transmembrane peptide mimic of ATP6V0C and polytopic E5 of human papillomavirus-16. J Biomol Struct Dyn 36: 2618-2627.
Scott, C. and S. Griffin. (2015). Viroporins: structure, function and potential as antiviral targets. J Gen Virol 96: 2000-2027.
Wetherill, L.F., K.K. Holmes, M. Verow, M. Müller, G. Howell, M. Harris, C. Fishwick, N. Stonehouse, R. Foster, G.E. Blair, S. Griffin, and A. Macdonald. (2012). High-risk human papillomavirus E5 oncoprotein displays channel-forming activity sensitive to small-molecule inhibitors. J. Virol. 86: 5341-5351.